FABP5: pathway-derived functional interactions
Reactome functional interaction network. Organism: Homo sapiens.

FABP5 is functionally linked, without direction, to [same complex, shared input] PPARD, RXRA.